Caption: Schematic representation of the role of lncRNAs in host immune system during Mtb infection. (A) TB infection causes upregulation of lncRNAs modulating the immune system of macrophages. lncRNA MIAT modulates apoptosis and autophagy through the miR-665/ULK1 crosstalk. COX-2 modulates inflammatory response by activating NF-κb/STAT3, associating with p50 (a repressive subunit of NF-κb), and M1 macrophage polarization, and induces apoptosis by activating the PERK-eIF-2α-CHOP signaling pathway. NEAT1 modulates inflammatory response and apoptosis through targeting miR-377-3p. (B) TB infection causes downregulation of lncRNAs modulating the immune system of macrophages. LincRNA-EPS inhibited apoptosis and enhanced autophagy by activating the JNK/MAPK signaling pathway. GAS5 promotes the cell vitality and inflammatory response by sponging miR-18a-5p. PCED1B-AS1 can directly bind to miR-155 to inhibit apoptosis and induce autophagy. (C) TB infection causes upregulation of lncRNA-CD244 to interact with EZH2 and mediates H3K27 trimethylation at ifng/tnfa loci, thereby suppressing IFN-γ/TNF-α expression and increasing bacterial proliferation in T cells.
Paper: Long Non-coding RNAs in Tuberculosis: From Immunity to Biomarkers. Xianyi Zhang, et al. Front Microbiol. 2022;13:883513. PMC9130765, F2
Pathway figure: Long Non-coding RNAs in Tuberculosis: From Immunity to Biomarkers
